Organism: Homo sapiens

Regulation collected from pathway and interaction resources:
- [this gene product] ([this gene product]) activates (majority of sources) or inhibits [this gene product] [BioGRID, HINT, HPRD, HPRD-phos, IntAct, Kinexus, NetPath, PhosphoSite, SIGNOR, SPIKE, dbPTM, iPTMnet, phosphoELM; PMID 11087817, 8609418, 10026141, 11593427, 11818507, 15121872, 15143187, 15143188, 15767667, 16174768, 16609991, 17027227, 19143567, 19361440, 20231096, 21138246, 21282055, 21841788, 22087750, 22591402, 22594690, 22698084, 22820988, 23061660, 23127890, 23562594, 23870430, 24354892, 24359159, 25369270, 25987372, 26288682, 26288683, 27227461, 27807284, 27983835, 28626521, 30044226, 30145050, 30763067, 32787094, 33570945, 35256594, 35653642, 36678572, 37314941, 38457493, 7889566, 8041779, 9111318, 9516124, 17389395, 18491316, 15530433, 15793561, 15923602, 16464493, 16705159, 16705160, 17024180, 18682290, 10975987, 11440634, 11823534, 12706299, 15156153, 15284024, 15316008, 15988755, 16306356, 16556602, 17565041, 9178903, 22508938, 19364823, 20304997]
- SOCS1 (Suppressor of cytokine signaling 1) activates (majority of sources) or inhibits [this gene product] [BioGRID, HINT, HPRD, InnateDB, Lit-BM-17, Macrophage, NCI-PID, NetPath, SIGNOR, SPIKE, SignaLink3, Wang; PMID 10455112, 11713228, 11971965, 28258213, 10064597, 10421843, 19287004, 9202126, 9344848, 11314018, 14522994, 18508766, 10975987, 10201892, 10950967, 7721786, 8609418, 8992992, 9013879, 18988627, 21071413, 23331499]
- STAT3 (Signal transducer and activator of transcription 3) acts on [this gene product] [BioGRID, CancerCellMap, HINT, HPRD, InnateDB, NetPath, REACH, SPIKE; PMID 27351213, 34707127, 9211920, 15156153, 15284024, 23838182, 30413785, 10918587, 10925297, 11294897, 11350938, 11940572, 12244095, 12576423, 12626508, 14551213, 8626374, 16306356, 11970898]
- SOCS3 (Suppressor of cytokine signaling 3) activates (majority of sources) or inhibits [this gene product] [BioGRID, HINT, HPRD, KEGG, Lit-BM-17, NCI-PID, NetPath, SIGNOR, SignaLink3, Wang; PMID 19543316, 22342841, 29752723, 10421843, 24354892, 24438103, 9344848, 10882725, 11314018, 15514089, 10514492, 8548812, 24600449, 10551777, 18988627, 21071413, 23331499]
- STAT1 (Signal transducer and activator of transcription 1-alpha/beta) acts on [this gene product] [CancerCellMap, HINT, HPRD, InnateDB, NetPath, REACH; PMID 15284024, 14978237, 24255956, 10918587, 11152457, 11294897, 11839738, 12637327, 12817007, 15322115, 7543024, 7657660, 7690989, 33731692]
- PTPN11 (Tyrosine-protein phosphatase non-receptor type 11) activates (majority of sources) or inhibits [this gene product] [DEPOD, HINT, HPRD, NCI-PID, NetPath, REACH, Reactome, SIGNOR, Wang; PMID 14522994, 8639815, 8995399, 7559603, 8912646, 9794795, 10022928, 12438563, 30108215, 7514165, 7777519, 8156998, 8232552]
- LEPR (Leptin receptor) activates [this gene product] [Cellinker, HINT, HPRD, KEGG, KEGG-MEDICUS, NetPath, SIGNOR, SPIKE, SignaLink3, Wang; PMID 30044226, 11585385, 8608603, 9092791, 18718905, 17312100, 17145710, 12657512, 21166956, 23331499]
- PTPN1 (Tyrosine-protein phosphatase non-receptor type 1) activates (majority of sources) or inhibits [this gene product] [BioGRID, DEPOD, DOMINO, HINT, HPRD, IntAct, NCI-PID, Reactome, SIGNOR, SPIKE, SignaLink3, Wang; PMID 11694501, 15821101, 11970898, 21806020, 37316570, 11970899, 12748279, 15780598, 18988627, 23331499]
- SH2B1 (SH2B adapter protein 1) activates (majority of sources) or inhibits [this gene product] [BioGRID, HINT, HPRD, Lit-BM-17, NetPath, SIGNOR, SignaLink3, Wang; PMID 12370803, 17565041, 15767667, 9343427, 10757801, 12551917, 15316008, 27154742, 11751854, 23331499]
- ABL1 (Tyrosine-protein kinase ABL1) activates [this gene product] [HPRD, HPRD-phos, PhosphoPoint, PhosphoSite, REACH, RLIMS-P, SIGNOR, SPIKE, Sparser, iPTMnet, phosphoELM; PMID 11593427, 15143187, 9111318, 15793561, 15923602, 16705159, 16705160, 25821558, 20841568]
- GHR (Growth hormone receptor) activates [this gene product] [BioGRID, Cui2007, HPRD, KEGG, KEGG-MEDICUS, SPIKE, SignaLink3, Wang; PMID 10502458, 21347402, 7540178, 8063815, 17312100, 18988627, 23331499, 9211920]
- JAK3 (Tyrosine-protein kinase JAK3) acts on [this gene product] [HPRD, InnateDB, phosphoELM; PMID 11585385, 12207328, 11593427, 15793561, 15923602, 16705159, 16705160, 9111318]
- PRLR (Prolactin receptor) activates [this gene product] [BioGRID, HPRD, KEGG, KEGG-MEDICUS, SPIKE, SignaLink3, Wang; PMID 9202403, 10772872, 17312100, 11713228, 18988627, 20962278, 21071413, 23331499]
- IFNGR1 (Interferon gamma receptor 1) activates [this gene product] [Cui2007, HPRD, KEGG-MEDICUS, SIGNOR, SignaLink3, Wang; PMID 11438544, 7499845, 15864272, 17063185, 23898330, 12040185, 23331499]
- IRS1 (Insulin receptor substrate 1) activates [this gene product] [BioGRID, HINT, HPRD, NetPath, SignaLink3; PMID 11208867, 12960006, 9492017, 15316008, 21071413, 23331499, 7782332]
- MPL (Thrombopoietin receptor) activates [this gene product] [HPRD, KEGG, KEGG-MEDICUS, Lit-BM-17, SignaLink3, Wang; PMID 10224114, 10918061, 10979953, 7534285, 24931576, 23331499, 7543416]
- EGFR (Epidermal growth factor receptor) acts on [this gene product] [DOMINO, HINT, HPRD, InnateDB, Li2012, Lit-BM-17, PhosphoPoint, SPIKE, Wang; PMID 16273093, 15284024, 23838182, 10635327, 9363897, 10358079]
- EPOR (Erythropoietin receptor) activates [this gene product] [BioGRID, Cui2007, HINT, HPRD, KEGG, KEGG-MEDICUS, SignaLink3, Wang; PMID 8343951, 11779507, 30044226, 12441334, 18160720, 23331499]
- IFNGR2 (Interferon gamma receptor 2) activates [this gene product] [HINT, HPRD, KEGG-MEDICUS, Macrophage, SIGNOR, SignaLink3, Wang; PMID 7514165, 7673114, 7901766, 23898330, 16381926, 23331499]
- IL1B (Interleukin-1 beta) activates [this gene product] [NCI-PID, Wang; PMID 10198225, 7528775, 7594594, 8943050, 9038232, 9454765]
- IL4 (Interleukin-4) acts on [this gene product] [NCI-PID, Wang; PMID 10198225, 7528775, 7594594, 8943050, 9038232, 9454765]
- IL5RA (Interleukin-5 receptor subunit alpha) activates [this gene product] [HPRD, NetPath, SIGNOR, SPIKE, SignaLink3, Wang; PMID 9516124, 11823534, 7602114, 17312100, 15795318, 23331499]
- PTPN6 (Tyrosine-protein phosphatase non-receptor type 6) activates (majority of sources) or inhibits [this gene product] [BioGRID, Cui2007, DEPOD, HPRD, InnateDB, KEGG, Reactome, SIGNOR, SignaLink3, Wang; PMID 10772872, 8943354, 15983048, 18988627, 21071413, 23331499]
- IGF1R (Insulin-like growth factor 1 receptor) acts on [this gene product] [HINT, HPRD, InnateDB, NetworKIN, PhosphoPoint; PMID 10747872, 9492017, 25211187, 17570479]
- IL3RA (Interleukin-3 receptor subunit alpha) activates [this gene product] [HPRD, NetPath, SIGNOR, SPIKE, SignaLink3, Wang; PMID 15988755, 15795318, 17312100, 23331499]
- IL6ST (Interleukin-6 receptor subunit beta) activates [this gene product] [KEGG-MEDICUS, NetPath, SIGNOR, SPIKE, SignaLink3, Wang, iPTMnet; PMID 7896787, 9716487, 8174677, 23331499]
- KIT (Mast/stem cell growth factor receptor Kit) activates [this gene product] [CancerCellMap, HPRD, NetPath, SIGNOR, SPIKE, Wang; PMID 7527392, 8611693, 9355737, 15526160]
- CRLF2 (Cytokine receptor-like factor 2) activates [this gene product] [HPRD, NetPath, SignaLink3, Wang; PMID 10872831, 18988627, 23331499]
- CSF2RA (Granulocyte-macrophage colony-stimulating factor receptor subunit alpha) activates [this gene product] [SIGNOR, SignaLink3, Wang; PMID 8977526, 23331499, 9028317]
- CSF3R (Granulocyte colony-stimulating factor receptor) activates [this gene product] [HPRD, KEGG-MEDICUS, SignaLink3, Wang; PMID 7775438, 11812652, 23331499]
- IL23R (Interleukin-23 receptor) activates [this gene product] [Cellinker, HPRD, SIGNOR, SignaLink3, Wang; PMID 12023369, 18988627, 23331499]
- IL4R (Interleukin-4 receptor subunit alpha) activates [this gene product] [HINT, HPRD, InnateDB, NetPath, SIGNOR, SPIKE, Wang; PMID 12223527, 8609418, 18852293]
- JAK1 (Tyrosine-protein kinase JAK1) activates [this gene product] [Cui2007, HINT, Macrophage, Wang; PMID 26175413, 32001089, 7504784]
- LEP (Leptin) acts on [this gene product] [REACH, Sparser, Wang; PMID 20068132, 21846328, 23580174]
- BCR (Breakpoint cluster region protein) activates [this gene product] [HPRD, PhosphoPoint, Wang; PMID 12023981, 12370803]
- CXCR4 (C-X-C chemokine receptor type 4) activates [this gene product] [HPRD, InnateDB, NCI-PID, Wang; PMID 10506573, 17158356]
- DNAJA3 (DnaJ homolog subfamily A member 3, mitochondrial) activates [this gene product] [Cui2007, HPRD, InnateDB, SPIKE, Wang; PMID 11679576, 16713569]
- EPO+EPOR complex activates [this gene product] [SPIKE; PMID 18672044, 8343951]
- FYN (Tyrosine-protein kinase Fyn) acts on [this gene product] [Cui2007, HPRD, PhosphoPoint, SPIKE, Wang; PMID 10551884, 16713569]
- IFNG (Interferon gamma) activates [this gene product] [Cui2007, REACH, Wang; PMID 23840250, 33731692]
- IFNGR1+IFNGR2 complex activates [this gene product] [SIGNOR, SPIKE; PMID 23898330, 16110316]
- IL12RB1 (Interleukin-12 receptor subunit beta-1) activates [this gene product] [KEGG, SignaLink3, Wang; PMID 10198225, 23331499]
- IL12RB2 (Interleukin-12 receptor subunit beta-2) activates [this gene product] [Cui2007, HINT, HPRD, Wang; PMID 10198225, 9038232]
- IL13RA1 (Interleukin-13 receptor subunit alpha-1) activates [this gene product] [Cui2007, SignaLink3, Wang; PMID 23331499, 8609418]
- IL2RG (Cytokine receptor common subunit gamma) activates [this gene product] [InnateDB, Wang; PMID 24608040, 8041779]
- IL31RA (Interleukin-31 receptor subunit alpha) activates [this gene product] [SIGNOR, SignaLink3; PMID 18926762, 23331499]
- LIFR (Leukemia inhibitory factor receptor) activates [this gene product] [SignaLink3, Wang; PMID 11294841, 23331499]
- MAPK1 (Mitogen-activated protein kinase 1) inhibits [this gene product] [KEGG, Kinexus, SIGNOR; PMID 16705160, 16705159]
- MAPK3 (Mitogen-activated protein kinase 3) inhibits [this gene product] [Kinexus, SIGNOR, iPTMnet; PMID 16705160, 16705159]
- NOS2 (Nitric oxide synthase, inducible) activates [this gene product] [NCI-PID, Wang; PMID 10320373, 8943050]
- OSMR (Oncostatin-M-specific receptor subunit beta) activates [this gene product] [HPRD, SignaLink3, Wang; PMID 10586060, 23331499]
- PDGFRB (Platelet-derived growth factor receptor beta) activates [this gene product] [HPRD, Li2012, Wang; PMID 8657151, 9484840]
- PTK2 (Focal adhesion kinase 1) acts on [this gene product] [BioGRID, HPRD, PhosphoPoint; PMID 9553131, 10925297]
- PTPRC (Receptor-type tyrosine-protein phosphatase C) inhibits [this gene product] [DEPOD, HPRD, SIGNOR; PMID 11201744, 24252238]
- SRC (Proto-oncogene tyrosine-protein kinase Src) activates [this gene product] [NCI-PID, NetworKIN, Wang; PMID 17570479, 17158356]
- STAM2 (Signal transducing adapter molecule 2) activates [this gene product] [HPRD, KEGG, SPIKE, Wang; PMID 10899310, 16713569]
- BTK (Tyrosine-protein kinase BTK) acts on [this gene product] [Cellinker; PMID 15007095]
- CBL (E3 ubiquitin-protein ligase CBL) inhibits [this gene product] [SIGNOR, Wang; PMID 28676638]
- CCR2 (C-C chemokine receptor type 2) activates [this gene product] [HPRD, Wang; PMID 9670957]
- CCR5 (C-C chemokine receptor type 5) activates [this gene product] [HPRD, Wang; PMID 11591716]
- DAB2IP (Disabled homolog 2-interacting protein) inhibits [this gene product] [SIGNOR; PMID 27858941]
- EPHA4 (Ephrin type-A receptor 4) activates [this gene product] [SIGNOR; PMID 28686668]
- ERBB2 (Receptor tyrosine-protein kinase erbB-2) activates [this gene product] [HPRD, PhosphoPoint, Wang; PMID 11940572]
- ERBB3 (Receptor tyrosine-protein kinase erbB-3) activates [this gene product] [DOMINO, PhosphoPoint, SPIKE, Wang; PMID 16273093]
- FES (Tyrosine-protein kinase Fes/Fps) acts on [this gene product] [HPRD, PhosphoPoint; PMID 8631962]
- GH1 (Somatotropin) acts on [this gene product] [RLIMS-P, Wang; PMID 16705159]
- IL10RA (Interleukin-10 receptor subunit alpha) activates [this gene product] [SIGNOR, Wang; PMID 26260587]
- IL6R (Interleukin-6 receptor subunit alpha) activates [this gene product] [SIGNOR, Wang; PMID 23869758]
- IL6R+IL6ST complex activates [this gene product] [SPIKE; PMID 15728480]
- INSR (Insulin receptor) acts on [this gene product] [BioGRID, HPRD, PhosphoPoint; PMID 12456798]
- NIN (Ninein) inhibits [this gene product] [SIGNOR; PMID 25332239]
- PRKCA (Protein kinase C alpha type) activates [this gene product] [PhosphoSite, SIGNOR; PMID 27368100]
- PTPN12 (Tyrosine-protein phosphatase non-receptor type 12) inhibits [this gene product] [CancerCellMap, HPRD, NetPath, SIGNOR, SPIKE, Wang; PMID 11731619]
- PTPRG (Receptor-type tyrosine-protein phosphatase gamma) inhibits [this gene product] [SIGNOR; PMID 25624455]
- PTPRJ (Receptor-type tyrosine-protein phosphatase eta) inhibits [this gene product] [SIGNOR; PMID 28912580]
- SH2B3 (SH2B adapter protein 3) inhibits [this gene product] [SIGNOR, Wang; PMID 18618018]
- SH3KBP1 (SH3 domain-containing kinase-binding protein 1) activates [this gene product] [CA1, Cui2007, Wang; PMID 8943354]
- SOCS4 (Suppressor of cytokine signaling 4) inhibits [this gene product] [InnateDB, KEGG, Wang; PMID 17997974]
- STAM (Signal transducing adapter molecule 1) activates [this gene product] [HPRD, NetPath, SPIKE, Wang; PMID 9133424]
- Signalling regulators without a cited paper, each activates [this gene product]: ABCA1, CCL2, CCR1, CCR10, CCR3, CCR4, CCR6, CCR7, CCR8, CCR9, CNTFR, CSF2, CSF3, CX3CR1, CXCL12, CXCR1, CXCR2, CXCR3, CXCR5, EDN1, EDNRA, EPO, IFNLR1, IL10RB, IL11RA, IL12A, IL12B, IL13RA2, IL15RA, IL20RA, IL20RB, IL21R, IL22RA1, IL22RA2, IL2RA, IL2RB, IL7R, IL9R, ITGA4, KITLG, NRG1, PDGFB, STK24, THPO, XCR1 [Wang]; AGER, CHRNA3, CHRNA4, LEPROT, MOK [KEGG]; CHRNA4+CHRNB2 [KEGG-MEDICUS]; CHRNA7 [KEGG, KEGG-MEDICUS]; CXCR6 [KEGG, Wang]; IFNAR1, IFNAR2 [KEGG-MEDICUS, Wang]; ITGB1 [Cui2007, Wang]
- Signalling regulators without a cited paper, each inhibits [this gene product]: AMBP, HRC, PTPN2 [KEGG]; CBLB, CBLC, PRKACA, PRKACB, PRKACG, SOCS2, SOCS5 [Wang]; CISH, MAPK9 [Cui2007, Wang]; SOCS7 [KEGG, Wang]
- STAT1 (Signal transducer and activator of transcription 1-alpha/beta) induces transcription of [this gene product] [ExTRI, PAZAR, TRRUST, DoRothEA confidence A; PMID 12223098, 21239533]
- STAT3 (Signal transducer and activator of transcription 3) induces transcription of [this gene product] [TRRUST, DoRothEA confidence D; PMID 17151100, 19783654]
- BRCA1 (Breast cancer type 1 susceptibility protein) induces transcription of [this gene product] [TRRUST; PMID 11163768]
- DENR (Density-regulated protein) induces transcription of [this gene product] [SIGNOR; PMID 35440133]
- ESR1 (Estrogen receptor) induces transcription of [this gene product] [TRRUST, DoRothEA confidence D; PMID 19876927]
- FOXP3 (Forkhead box protein P3) regulates transcription of [this gene product] [HTRIdb; PMID 20554955]
- YY1 (Transcriptional repressor protein YY1) represses transcription of [this gene product] [ExTRI, NTNU.Curated; PMID 22801367]
- Transcription factors without a cited paper, each regulates transcription of [this gene product]: TP53 [PAZAR, RegNetwork, TRED, DoRothEA confidence A]
- hsa-miR-135a targets the mRNA of [this gene product] [miR2Disease, miRTarBase, miRecords; PMID 19666866, 22310976, 34176097]
- hsa-miR-101-3p targets the mRNA of [this gene product] [miRTarBase; PMID 26498873]
- hsa-miR-216a-3p targets the mRNA of [this gene product] [ncRDeathDB; PMID 25220761]
- hsa-miR-216a-5p targets the mRNA of [this gene product] [ncRDeathDB; PMID 25220761]
- hsa-miR-4429 targets the mRNA of [this gene product] [miRTarBase; PMID 35722358]
- Small molecules without a cited paper, each acts on [this gene product]: 10288191, 11626560, 16722836, 176870, 23725625, 25126798, 25141092, 3062316, 36314, 3657, 44631912, 49803313, 5284616, 5291, 9829523 [CancerDrugsDB]
- Phosphorylation at Tyr119 by [this gene product] [KEA, PhosphoSite; PMID 17024180]
- Phosphorylation at Thr174 by PRKCA [PhosphoSite, SIGNOR; PMID 27368100]
- Phosphorylation at Tyr201 by [this gene product] [HPRD, KEA, PhosphoSite, SIGNOR; PMID 17027227, 7889566]
- Phosphorylation at Tyr206 by [this gene product] [HPRD, KEA; PMID 17027227]
- Phosphorylation at Tyr221 by [this gene product] [HPRD, KEA, PhosphoSite, RLIMS-P, SIGNOR; PMID 15143187, 15143188, 15575979]
- Phosphorylation at Tyr317 by [this gene product] [SIGNOR; PMID 19364823]
- Phosphorylation at Ser518 by PRKCA [PhosphoSite, SIGNOR; PMID 27368100]
- Phosphorylation at Ser523 by MAPK3 [KEA, SIGNOR; PMID 16705160, 16705159]; MAPK1 [KEA, SIGNOR; PMID 16705160, 16705159]; [this gene product] [PhosphoSite, SIGNOR; PMID 21841788]
- Dephosphorylation at Tyr570 by PTPN11 [SIGNOR; PMID 30108215]
- Phosphorylation at Tyr570 by [this gene product] [HPRD, KEA, PhosphoSite, RLIMS-P, SIGNOR, phosphoELM; PMID 15143187, 15143188, 17389395, 18491316, 16464493, 16705159, 21841788, 27924280]
- Phosphorylation at Tyr637 by [this gene product] [KEA, SIGNOR; PMID 15530433, 19364823]
- Dephosphorylation at Tyr813 by PTPRJ [SIGNOR; PMID 28912580]
- Phosphorylation at Tyr813 by [this gene product] [HPRD, KEA, PhosphoSite, RLIMS-P, SIGNOR, phosphoELM; PMID 15121872, 15767667, 19381268]
- Dephosphorylation at Tyr868 by PTPRJ [SIGNOR; PMID 28912580]
- Phosphorylation at Tyr868 by [this gene product] [RLIMS-P, SIGNOR; PMID 20304997]
- Phosphorylation at Tyr913 by [this gene product] [KEA; PMID 18682290]
- Phosphorylation at Tyr918 by [this gene product] [KEA; PMID 15530433]
- Phosphorylation at Tyr934 by [this gene product] [KEA; PMID 15530433]
- Phosphorylation at Tyr940 by [this gene product] [KEA; PMID 15530433]
- Phosphorylation at Tyr966 by [this gene product] [SIGNOR; PMID 20304997]
- Ubiquitination at Lys970 by CBL [SIGNOR; PMID 28676638]
- Phosphorylation at Tyr972 by [this gene product] [KEA, SIGNOR; PMID 15530433, 20304997]
- Dephosphorylation at Tyr1007 by PTPN1 [DEPOD, SIGNOR; PMID 11694501, 11970898, 15821101]; PTPRC [SIGNOR; PMID 11201744]; PTPN11 [DEPOD, SIGNOR; PMID 14522994]; PTPRG [SIGNOR; PMID 25624455]; PTPN12 [SIGNOR; PMID 11731619]
- Phosphorylation at Tyr1007 by [this gene product] [HPRD, KEA, PhosphoSite, REACH, RLIMS-P, SIGNOR, phosphoELM; PMID 11593427, 15143187, 9111318, 15793561, 15923602, 16705159, 16705160, 22087308, 25354842, 33731692]; PTPN11 [NCI-PID, REACH, Reactome, SIGNOR; PMID 10022928, 12438563, 14522994, 30108215, 7514165, 7777519, 8156998, 8232552]; ABL1 [HPRD, KEA, PhosphoSite, REACH, RLIMS-P, SIGNOR, Sparser, phosphoELM; PMID 11593427, 15143187, 9111318, 15793561, 15923602, 16705159, 16705160, 25821558]; PTPN1 [NCI-PID, Reactome, SIGNOR; PMID 11694501, 11970898, 11970899, 12748279, 15821101]; PTPRC [SIGNOR; PMID 11201744]; PTPRG [SIGNOR; PMID 25624455]; IL6ST [SIGNOR; PMID 9716487]; PTPN12 [SIGNOR; PMID 11731619]
- Dephosphorylation at Tyr1008 by PTPN1 [DEPOD, SIGNOR; PMID 11694501, 11970898, 15821101, 15780598]; PTPRC [SIGNOR; PMID 11201744]; PTPRG [SIGNOR; PMID 25624455]; PTPN12 [SIGNOR; PMID 11731619]
- Phosphorylation at Tyr1008 by ABL1 [KEA, RLIMS-P; PMID 11593427, 15793561, 15923602, 16705159, 16705160, 9111318]; JAK3 [KEA; PMID 11593427, 15793561, 15923602, 16705159, 16705160, 9111318]; [this gene product] [HPRD, KEA, PhosphoSite, REACH, RLIMS-P, phosphoELM; PMID 11818507, 9111318, 15143187, 21789226, 33731692]; PTPN1 [NCI-PID, SIGNOR; PMID 11970898, 12748279, 15780598]; PTPRC [SIGNOR; PMID 11201744]; PTPRG [SIGNOR; PMID 25624455]; IL6ST [SIGNOR; PMID 9716487]; PTPN12 [SIGNOR; PMID 11731619]
- Binding partners, no direction known: DNM2 [NetPath, SPIKE, Wang; PMID 16556602]; HSPA4 [Cui2007, Wang]; NCK1 [DOMINO, SPIKE; PMID 17474147]

Intercellular roles and location: adhesion, cell adhesion, intracellular, intracellular intercellular related, plasma membrane, receptor
SIGNOR pathways: Acute Myeloid Leukemia; Chemokines PDAC; EBV infection; EGFR Signaling; Leptin Signaling; Macrophage polarization
NetPath pathways: Advanced glycation end-products (AGE/RAGE); Brain-derived neurotrophic factor (BDNF); Epidermal growth factor receptor (EGFR); Fibroblast growth factor-1 (FGF1); Gastrin; Interleukin-11 (IL-11); Interleukin-2 (IL-2); Interleukin-3 (IL-3); Interleukin-4 (IL-4); Interleukin-5 (IL-5); Interleukin-6 (IL-6); Kit Receptor; Leptin; Notch; Oncostatin-M (OSM); Prolactin; Thymic stromal lymphopoietin (TSLP); Thyroid-stimulating hormone (TSH)
SignaLink pathways: JAK/STAT

Target: JAK2
Identifier: O60674
Protein name: Tyrosine-protein kinase JAK2